Drug group: Flavoxate
KEGG drug group DG00477

## Members
- D07961  Flavoxate (INN)
- D00718  Flavoxate hydrochloride (JP19/USP)  <JP/US>

## Comment
- ATC code: G04BD02
